Curated chemical-gene interactions, Comparative Toxicogenomics Database
Organism: Homo sapiens

The compound results in decreased expression of mRNA:
- IL1A, IL1B, PTGS2 (PMID 32816093)

The compound results in increased expression of mRNA:
- PID1, SLPI (PMID 32816093)

The compound affects the expression of mRNA:
- ADRB2 (PMID 24705868)

The compound results in decreased expression of protein:
- ADRB2 (PMID 16980553)

The compound results in increased activity of protein:
- ADRB2 (PMID 34601065)

The compound results in increased phosphorylation of protein:
- ADRB2 (PMID 16980553)

Interactions in context:
- the compound binds to and results in increased activity of ADRB2 protein (PMID 16980553)
- [the compound binds to and results in increased activity of ADRB2 protein] which results in increased abundance of Cyclic AMP (PMID 16980553)

Effects on cell and tissue processes:
- [the compound results in increased activity of ADRB2 protein] which results in increased positive regulation of CREB transcription factor activity, in HEK293 Cells (PMID 34601065)

Compound: Metaproterenol (MeSH D009921)
